Pathway figure: Blocking cholesterol storage to treat Alzheimer’s disease
Paper: Blocking cholesterol storage to treat Alzheimer’s disease. Ta Yuan Chang, et al. Explor Neuroprotective Ther. ;1(3):173-184. PMC8863366, F1
Text mining of the figure suggests these Homo sapiens genes: APOE, ABCA1, ACAT1, NPC1, NPC2, SCAP

Caption: The cellular cholesterol trafficking pathway in a mammalian cell. ABCA1: ATP-binding cassette transporter 1; ApoE: apolipoprotein E; AL: acid lipase; C: cholesterol; CEH: cholesterol ester hydrolase; EE: early endosomes; ERC: endocytic recycling compartment; HMGR: HMG-CoA reductase receptors; LE: late endosomes; NPC: Niemann-pick type C proteins; PL: phospholipid; SREBP: sterol-regulatory-element binding protein; SCAP: SREBP cleavage activating proteinNote. Adapted from “Cellular cholesterol homeostasis and Alzheimer’s disease,” by Chang TY, Yamauchi Y, Hasan MT, Chang C. J Lipid Res. 2017;58:2239–54 (https://doi.org/10.1194/jlr.R075630). © 2017 ASBMB. CC BY.
